SynGO synapse annotation of Nrg1
GO-CAM causal activity model. Organism: Mus musculus.
Rationale: Overexpression of type III (cysteine-rich domain (CRD-Nrg1); membrane-bound) form of Nrg1 increased number of GAD65-positive boutons contacting the soma of transfected hippocampal pyramidal neurons in vitro (Fig. 2d-h) and increased number of GAD65-positive boutons contacting the soma and axon initial segment of cortical pyramidal neurons in vivo. Thus, Nrg1 promotes the development of perisomatic and AIS GABAergic innervation of pyramidal neurons in vitro and in vivo. The loss of Neuregulin 1 receptor ErbB4 in cortical interneurons cell-autonomously impaired their ability to establish GABAergic synapses (Fig. 3c-e, g, h) , suggesting that Nrg1 (postsynaptic) and ErbB4 (presynaptic) signalling contributes to the establishment of GABAergic synapses onto pyramidal neurons in the cortex.. Experimental description: The generation of mice used in this study has been previously described. Note: no information on species origin of constructs
Gene products: Nrg1

Annotated activities:
1. activity of Nrg1 [cell-based assay, confocal microscopy, field potential recording, knockout, over expression analysis: PMID 20393464]
   part of: regulation of presynapse assembly (occurs in GABA-ergic synapse (part of neocortex)) [PMID 20393464]